Pathway figure: Immune-Checkpoint Inhibitors for Metastatic Colorectal Cancer: A Systematic Review of Clinical Outcomes
Paper: Immune-Checkpoint Inhibitors for Metastatic Colorectal Cancer: A Systematic Review of Clinical Outcomes. Dmitrii Shek, et al. Cancers (Basel). 2021 Sep;13(17):4345. PMC8430485, F2
Automatic matches of the figure's words to Homo sapiens gene names (unchecked): EGF, EGFR, MTOR, VEGFA, CD4, CD80

Caption: Molecular mechanisms of targeted drugs approved by the Food and Drug Administration for the treatment of metastatic colorectal cancer. (1) Anti-EGFR (epidermal growth factor receptor) monoclonal antibodies (mAbs) cetuximab and panitumumab; (2) encorafenib, an inhibitor of the Raf protein as part of the MAPK/ERK signaling pathway; (3) VEGF-A (vascular endothelial growth factor-A) inhibitors aflibercept and bevacizumab; (4) VEGF receptor inhibitors regorafenib and ramucirumab; (5) anti-PD-1 (programmed cell death-1) mAbs nivolumab and pembrolizumab and anti-PD-L1 (programmed cell death ligand 1) mAbs atezolizumab, durvalumab and avelumab; (6) anti-CTLA-4 (cytotoxic T lymphocyte-associated antigen-4) mAb ipilimumab. Current targeted therapies inhibit three major processes crucial for cancer growth: unrestricted proliferation, neo-angiogenesis and suppression of T cell immune responses.
